Pathway figure: PI3K/AKT network in renal cancer samples
Paper: Evaluating the microRNA-target gene regulatory network in renal cell carcinomas, identification for potential biomarkers and critical pathways. Jun Li, et al. Int J Clin Exp Med. 2015;8(5):7209-7219. PMC4509205, Figure 4
Possible Homo sapiens genes, matched automatically to the figure's text: NF1, MPI, BAD, BID, JUN, FOS, MYC, BAX, MAX, ADO

Caption: PI3K/AKT network in renal cancer samples. Genes associated with cytokine and cytokine receptor pathway were chemokine, hematopoietin, VEGF family, TNF family and TGF-β family proteins genes.
